1-(9Z,12Z,15Z-octadecatrienoyl)-2-(7Z-hexadecenoyl)-3-O-beta-D-galactosyl-sn-glycerol (cpd25027) in ModelSEED biochemistry

formula C43H74O10, charge 0, mass 750.0; SMILES CC/C=C\C/C=C\C/C=C\CCCCCCCC(=O)OC[C@H](CO[C@@H]1O[C@H](CO)[C@H](O)[C@H](O)[C@H]1O)OC(=O)CCCCC/C=C\CCCCCCCC; InChIKey SYSPLJXKZRPIPM-LWNBRHQXSA-N

Synonyms: 1-18:3-2-16:1-monogalactosyldiacylglycerol; 18:3-16:1-MGDG

MetaCyc CPD-8076

Formed in:
- 1-(9Z,12Z-octadecadienoyl)-2-(7Z-hexadecenoyl)-3-O-beta-D-galactosyl-sn-glycerol <=> 2 H+ + 1-(9Z,12Z,15Z-octadecatrienoyl)-2-(7Z-hexadecenoyl)-3-O-beta-D-galactosyl-sn-glycerol (rxn24767, EC 1.14.99.-)
- 1-(9Z,12Z,15Z-octadecatrienoyl)-2-hexadecanoyl-3-O-beta-D-galactosyl-sn-glycerol <=> 2 H+ + 1-(9Z,12Z,15Z-octadecatrienoyl)-2-(7Z-hexadecenoyl)-3-O-beta-D-galactosyl-sn-glycerol (rxn24787, EC 1.14.99.-)
- 1-(9Z,12Z,15Z-octadecatrienoyl)-2-(7Z-hexadecenoyl)-3-O-beta-D-galactosyl-sn-glycerol [inside] <=> 1-(9Z,12Z,15Z-octadecatrienoyl)-2-(7Z-hexadecenoyl)-3-O-beta-D-galactosyl-sn-glycerol [outside] (rxn32373)
- UDP + 1-18:1-2-16:0-digalactosyldiacylglycerol => UDP-galactose + 5 H+ + 1-(9Z,12Z,15Z-octadecatrienoyl)-2-(7Z-hexadecenoyl)-3-O-beta-D-galactosyl-sn-glycerol (rxn38944, EC 2.4.1.241)
- O2 + 2 H+ + 1-(9Z,12Z,15Z-octadecatrienoyl)-2-hexadecanoyl-3-O-beta-D-galactosyl-sn-glycerol + 2 Reduced-ferredoxins <=> 2 H2O + 1-(9Z,12Z,15Z-octadecatrienoyl)-2-(7Z-hexadecenoyl)-3-O-beta-D-galactosyl-sn-glycerol + 2 Oxidized-ferredoxins (rxn41129, EC 1.14.19.42)
- O2 + 2 H+ + 1-(9Z,12Z-octadecadienoyl)-2-(7Z-hexadecenoyl)-3-O-beta-D-galactosyl-sn-glycerol + 2 Reduced-ferredoxins <=> 2 H2O + 1-(9Z,12Z,15Z-octadecatrienoyl)-2-(7Z-hexadecenoyl)-3-O-beta-D-galactosyl-sn-glycerol + 2 Oxidized-ferredoxins (rxn43839)
Consumed in:
- UDP-galactose + 1-(9Z,12Z,15Z-octadecatrienoyl)-2-(7Z-hexadecenoyl)-3-O-beta-D-galactosyl-sn-glycerol <=> UDP + H+ + 1-(9Z,12Z,15Z-octadecatrienoyl)-2-(7Z-hexadecenoyl)-3-O-[alpha-D-galactosyl-(1->6)-O-beta-D-galactosyl]-sn-glycerol (rxn22693, EC 2.4.1.241)
- 1-(9Z,12Z,15Z-octadecatrienoyl)-2-(7Z-hexadecenoyl)-3-O-beta-D-galactosyl-sn-glycerol <=> 2 H+ + 1-(9Z,12Z,15Z-octadecatrienoyl)-2-(7Z,10Z-hexadecadienoyl)-3-O-beta-D-galactosyl-sn-glycerol (rxn24789, EC 1.14.99.-)
- UDP-galactose + 3 H+ + 1-(9Z,12Z,15Z-octadecatrienoyl)-2-(7Z-hexadecenoyl)-3-O-beta-D-galactosyl-sn-glycerol <=> UDP + 1-18:2-2-16:0-digalactosyldiacylglycerol (rxn38945, EC 2.4.1.241)
- UDP-galactose + H+ + 1-(9Z,12Z,15Z-octadecatrienoyl)-2-(7Z-hexadecenoyl)-3-O-beta-D-galactosyl-sn-glycerol <=> UDP + 1-18:3-2-16:0-digalactosyldiacylglycerol (rxn38946, EC 2.4.1.241)
- UDP-galactose + 3 H+ + 1-(9Z,12Z,15Z-octadecatrienoyl)-2-(7Z-hexadecenoyl)-3-O-beta-D-galactosyl-sn-glycerol <=> UDP + 1-16:0-2-18:2-digalactosyldiacylglycerol (rxn38947, EC 2.4.1.241)
- UDP-galactose + H+ + 1-(9Z,12Z,15Z-octadecatrienoyl)-2-(7Z-hexadecenoyl)-3-O-beta-D-galactosyl-sn-glycerol <=> UDP + 1-16:0-2-18:3-digalactosyldiacylglycerol (rxn38948, EC 2.4.1.241)
- O2 + 2 H+ + 1-(9Z,12Z,15Z-octadecatrienoyl)-2-(7Z-hexadecenoyl)-3-O-beta-D-galactosyl-sn-glycerol + 2 Reduced-ferredoxins <=> 2 H2O + 1-(9Z,12Z,15Z-octadecatrienoyl)-2-(7Z,10Z-hexadecadienoyl)-3-O-beta-D-galactosyl-sn-glycerol + 2 Oxidized-ferredoxins (rxn46947)